(3-beta,4-alpha)-3,23-Dihydroxyolean-12-en-28-oic acid (cpd25700) in ModelSEED biochemistry

formula C30H47O4, charge -1, mass 472.0; SMILES CC1(C)CC[C@]2(C(=O)[O-])CC[C@]3(C)C(=CC[C@@H]4[C@@]5(C)CC[C@H](O)[C@@](C)(CO)[C@@H]5CC[C@]43C)[C@@H]2C1; InChIKey PGOYMURMZNDHNS-MYPRUECHSA-M

Synonyms: (3beta)-3,23-dihydroxyolean-12-en-28-oate; 3beta,23-dihydroxyolean-12-en-28-oate; Astrantiagenin E; Caulosapogenin; Hederagenic acid; hederagenin

MetaCyc CPD-9481; ChEBI 140466

Formed in:
- CPD2GG-5266 <=> (3-beta,4-alpha)-3,23-Dihydroxyolean-12-en-28-oic acid (rxn28827, EC 1.14.-.-)
- O2 + Caryophyllin + reduced [NADPH--hemoprotein reductase] <=> H2O + H+ + (3-beta,4-alpha)-3,23-Dihydroxyolean-12-en-28-oic acid + oxidized [NADPH--hemoprotein reductase] (rxn54107)
Consumed in:
- (3-beta,4-alpha)-3,23-Dihydroxyolean-12-en-28-oic acid + UDP-GLUCOSE <=> UDP + Hederagenin-Monoglucosides (rxn25319, EC 2.4.1.-)
- (3-beta,4-alpha)-3,23-Dihydroxyolean-12-en-28-oic acid <=> 3-glc-ara, 28-glc hederagenin (rxn28833, EC 2.4.-.-)
- UDP-glucose + (3-beta,4-alpha)-3,23-Dihydroxyolean-12-en-28-oic acid <=> UDP + H+ + 3-Glc-hederagenin (rxn37397, EC 2.4.1.-)
- UDP-glucose + (3-beta,4-alpha)-3,23-Dihydroxyolean-12-en-28-oic acid <=> UDP + 28-Glc-hederagenin (rxn37398, EC 2.4.1.-)
- O2 + (3-beta,4-alpha)-3,23-Dihydroxyolean-12-en-28-oic acid + reduced [NADPH--hemoprotein reductase] <=> 2 H2O + H+ + Gypsogenin + oxidized [NADPH--hemoprotein reductase] (rxn54108)